MNXR133345: reaction in the MetaNetX namespace

Reaction: (9Z)-hexadecenoyl-CoA + Electron-transferring flavoprotein = Reduced electron-transferring flavoprotein + trans-2,trans-9-Hexadecadienoyl-CoA
Not balanced or not checked.
Compounds:
- (9Z)-hexadecenoyl-CoA (MNXM1364251; chebi:61540), C37H60N7O17P3S, charge -4, SMILES CCCCCC/C=C\CCCCCCCC(=O)SCCNC(=O)CCNC(=O)[C@H](O)C(C)(C)COP(=O)([O-])OP(=O)([O-])OC[C@H]1O[C@@H](N2C=NC3=C2N=CN=C3N)[C@H](O)[C@@H]1OP(=O)([O-])[O-]
- Electron-transferring flavoprotein (MNXM2228; keggC:C04253)
- Reduced electron-transferring flavoprotein (MNXM162270; keggC:C04570)
- trans-2,trans-9-Hexadecadienoyl-CoA (MNXM169270; sabiorkM:21393)
EC numbers: 1.3.99

The same reaction in each source database:
- SABIO-RK 7276: Electron-transferring flavoprotein + Palmitoleoyl-CoA = Reduced electron-transferring flavoprotein + trans-2,trans-9-Hexadecadienoyl-CoA
